# SCF(COI1) ubiquitin ligase complex, variant CUL2-RBX1B-ASK11
Organism: Arabidopsis thaliana
Complex Portal accession: CPX-1504
Also called: CRL1 complex; Cullin-RING Ligase 1 complex; Cullin-RING ubiquitin Ligase 1 complex; Cullin-Really Interesting New Gene E3 Ligase 1; Cullin-RING E3 ubiquitin ligase 1; SCF-COI1 ubiquitin-ligase complex
Assembly: Heterotetramer

SCF(COI1) is a member of the SCF (Skp1-Cullin-F-box) E3 ubiquitin ligase family, which catalyse the last step of ubiquitination cascade, promoting transfer of ubiquitin from an E2 enzyme to form a covalent bond with a substrate lysine. It perceives jasmonate signal and degrades Jasmonate ZIM Domain (JAZ) proteins, which repress the transcription factor MYC2 (Q39204) that binds to cis-acting elements of jasmonate response genes.

Properties: CUL2 is rigid and elongated and functions as a scaffold in the complex. ASK11 binds to the N-terminal Cullin repeat region 1 of CUL2 (CR1) and acts as an adapter recruiting the F-box protein COI1 which binds jasmonate and the substrate JAZ proteins. RBX1B binds to the C-terminal cullin-homology domain of CUL2 (CH) and recruits the E2 enzyme. N-terminal tri-helical F-box motif of COI1 binds to ASK11 via its C-terminal horseshoe-shaped solenoid domain formed by 18 tandem leucine-rich repeats (LRR). The top surface of the COI1 LRR domain has three long intra-repeat loops (loop-2, loop-12 and loop-14) that are involved in hormone and polypeptide substrate binding. The short Glu200-Val220 sequence of JAZ family protein TIFY10A (Q9LMA8) functions as the JAZ1 degron. Inositol pentakisphosphate functions as a cofactor of COI1 and potentiates jasmonate perception by the complex.

Gene Ontology: SCF ubiquitin ligase complex (GO:0019005); jasmonic acid mediated signaling pathway (GO:0009867); response to jasmonic acid (GO:0009753)

Components:
jasmonates (CHEBI:24937), 1 copy
zinc(2+) (CHEBI:29105), 3 copies
COI1 (Coronatine-insensitive protein 1, UniProt O04197), 1 copy
ASK11 (SKP1-like protein 11, UniProt O49484), 1 copy
RBX1B (RING-box protein 1b, UniProt Q9M2B0), 1 copy
CUL2 (Cullin-2, UniProt Q9SRZ0), 1 copy

EC: 2.3.2.27
Evidence: biological system reconstruction evidence based on inference from background scientific knowledge used in manual assertion (ECO:0005547)
References: PMID 21554755, PMID 20927106